3-(2-(4-chlorophenylsulfanyl)phenyl)-N-(4-dimethylaminobutyl)acrylamide
Rattus norvegicus, Comparative Toxicogenomics Database, MeSH C470768

Interactions in context:
- 1H-(1,2,4)oxadiazolo(4,3-a)quinoxalin-1-one inhibits the reaction [3-(2-(4-chlorophenylsulfanyl)phenyl)-N-(4-dimethylaminobutyl)acrylamide results in increased activity of [GUCY1A1 protein binds to GUCY1B1 protein]] (PMID 12495780)
- 3-(2-(4-chlorophenylsulfanyl)phenyl)-N-(4-dimethylaminobutyl)acrylamide promotes the reaction [Nitroprusside results in increased activity of [GUCY1A1 protein binds to GUCY1B1 protein]] (PMID 12495780)
- 3-(2-(4-chlorophenylsulfanyl)phenyl)-N-(4-dimethylaminobutyl)acrylamide results in increased activity of [GUCY1A1 protein binds to GUCY1B1 protein] (PMID 12495780)
